Curated chemical-gene interactions, Comparative Toxicogenomics Database
Organism: Mus musculus

The compound results in increased expression of mRNA:
- Alpl, Bglap2, Col1a1, Runx2, Sp7, Spp1 (PMID 38145796)
- Nfe2l2, Star (PMID 30503583)

The compound results in increased expression of protein:
- Bglap2, Col1a1, Runx2, Sp7, Spp1 (PMID 38145796)

The compound results in decreased activity of protein:
- Cyp1a1, Cyp1b1 (PMID 19329757)

The compound binds to protein:
- Tnfrsf11a, Tnfsf11 (PMID 32971123)

The compound results in increased activity of protein:
- Nr1i3 (PMID 21821919)

The compound results in decreased expression of mRNA:
- Ppargc1a (PMID 30503583)

Interactions in context:
- the compound inhibits the reaction [TNFSF11 protein results in increased expression of ACP5 mRNA] (PMID 32971123)
- the compound inhibits the reaction [TNFSF11 protein results in increased expression of ACP5 protein] (PMID 32971123)
- [the compound co-treated with Resveratrol] inhibits the reaction [9,10-Dimethyl-1,2-benzanthracene results in increased expression of BCL2 mRNA] (PMID 20103723)
- [Resveratrol co-treated with the compound] inhibits the reaction [9,10-Dimethyl-1,2-benzanthracene results in increased expression of CDKN1A mRNA] (PMID 20103723)
- the compound inhibits the reaction [TNFSF11 protein results in increased expression of CTSK mRNA] (PMID 32971123)
- the compound inhibits the reaction [TNFSF11 protein results in increased expression of CTSK protein] (PMID 32971123)
- [the compound co-treated with Plant Extracts] inhibits the reaction [9,10-Dimethyl-1,2-benzanthracene results in increased expression of CYP1B1 mRNA] (PMID 20103723)
- [the compound co-treated with Resveratrol] inhibits the reaction [9,10-Dimethyl-1,2-benzanthracene results in increased expression of CYP1B1 mRNA] (PMID 20103723)
- [the compound co-treated with Plant Extracts] inhibits the reaction [9,10-Dimethyl-1,2-benzanthracene results in increased expression of FOS mRNA] (PMID 20103723)
- [the compound co-treated with Resveratrol] inhibits the reaction [9,10-Dimethyl-1,2-benzanthracene results in increased expression of FOS mRNA] (PMID 20103723)
- the compound inhibits the reaction [TNFSF11 protein results in increased expression of FOS mRNA] (PMID 32971123)
- the compound inhibits the reaction [TNFSF11 protein results in increased expression of FOS protein] (PMID 32971123)
- the compound inhibits the reaction [Diquat results in increased activity of GPT protein] (PMID 35268077)
- the compound inhibits the reaction [Diquat results in decreased expression of GPX1 mRNA] (PMID 35268077)
- the compound inhibits the reaction [Diquat results in decreased expression of HMOX1 mRNA] (PMID 35268077)
- [the compound co-treated with Plant Extracts] inhibits the reaction [9,10-Dimethyl-1,2-benzanthracene results in increased mutagenesis of HRAS gene] (PMID 20103723)
- [the compound co-treated with Resveratrol] inhibits the reaction [9,10-Dimethyl-1,2-benzanthracene results in increased mutagenesis of HRAS gene] (PMID 20103723)
- the compound inhibits the reaction [TNFSF11 protein results in increased phosphorylation of MAPK1 protein] (PMID 32971123)
- the compound inhibits the reaction [TNFSF11 protein results in increased phosphorylation of MAPK3 protein] (PMID 32971123)
- the compound inhibits the reaction [TNFSF11 protein results in increased expression of NFATC1 mRNA] (PMID 32971123)
- the compound inhibits the reaction [TNFSF11 protein results in increased expression of NFATC1 protein] (PMID 32971123)
- [the compound co-treated with Diquat] results in increased expression of NFE2L2 mRNA (PMID 35268077)
- the compound inhibits the reaction [Diquat results in decreased expression of NFE2L2 mRNA] (PMID 35268077)
- the compound inhibits the reaction [sodium arsenate results in decreased expression of NFE2L2 mRNA] (PMID 30503583)
- the compound inhibits the reaction [Diquat results in decreased expression of NQO1 mRNA] (PMID 35268077)
- [Resveratrol co-treated with the compound] inhibits the reaction [9,10-Dimethyl-1,2-benzanthracene results in increased expression of PCNA mRNA] (PMID 20103723)
- the compound inhibits the reaction [sodium arsenate results in increased expression of PPARGC1A mRNA] (PMID 30503583)
- the compound inhibits the reaction [TNFSF11 protein results in increased phosphorylation of RELA protein] (PMID 32971123)
- the compound inhibits the reaction [TNFSF11 protein results in increased expression of SRC mRNA] (PMID 32971123)
- the compound inhibits the reaction [TNFSF11 protein results in increased expression of SRC protein] (PMID 32971123)
- the compound inhibits the reaction [sodium arsenate results in decreased expression of STAR mRNA] (PMID 30503583)
- the compound inhibits the reaction [TNFSF11 protein binds to TNFRSF11A protein] (PMID 32971123)

Effects on cell and tissue processes:
- [the compound co-treated with Diquat] results in decreased alkaline phosphatase activity, in Jejunum (PMID 35268077)
- the compound inhibits the reaction [sodium arsenate results in decreased cell redox homeostasis], in Testis (PMID 30503583)
- the compound inhibits the reaction [[sodium arsenate results in decreased cell redox homeostasis] which results in decreased abundance of Antioxidants], in Testis (PMID 30503583)
- the compound inhibits the reaction [Chlorpyrifos results in decreased cellular metabolic process], in Spleen, Cells, Cultured (PMID 32120800)
- the compound inhibits the reaction [Malathion results in decreased cellular metabolic process], in Spleen, Cells, Cultured (PMID 32120800)
- the compound inhibits the reaction [Diquat results in increased detection of oxidative stress], in Jejunum (PMID 35268077)
- the compound inhibits the reaction [[Diquat results in increased detection of oxidative stress] which results in increased abundance of Reactive Oxygen Species], in Jejunum (PMID 35268077)
- the compound inhibits the reaction [sodium arsenate results in increased glutathione metabolic process], in Testis (PMID 30503583)
- the compound inhibits the reaction [[sodium arsenate results in increased glutathione metabolic process] which results in decreased abundance of Glutathione], in Testis (PMID 30503583)
- the compound inhibits the reaction [Griseofulvin results in increased lipid catabolic process], in Liver (PMID 24523661)
- the compound inhibits the reaction [sodium arsenate results in increased lipid oxidation], in Testis (PMID 30503583)
- the compound inhibits the reaction [[sodium arsenate results in increased lipid oxidation] which results in increased abundance of Malondialdehyde], in Testis (PMID 30503583)
- the compound inhibits the reaction [TNFSF11 protein results in increased osteoclast differentiation], in RAW 264.7 Cells (PMID 32971123)
- the compound inhibits the reaction [sodium arsenate results in decreased positive regulation of mitochondrial membrane potential], in Testis, Spermatozoa (PMID 30503583)
- the compound inhibits the reaction [sodium arsenate results in increased positive regulation of necrotic cell death], in Testis, Spermatozoa (PMID 30503583)
- the compound results in increased positive regulation of ossification, in Femur (PMID 38145796)
- the compound results in increased positive regulation of osteoblast differentiation, in Bones of Lower Extremity, Mesenchymal Stem Cells, Cells, Cultured (PMID 38145796)

Compound: Ellagic Acid (MeSH D004610)
